Pathway: lipoprotein biosynthesis (diacylglyceryl transfer)
Organism: Vibrio atlanticus (strain LGP32) (Vibrio splendidus (strain Mel32))

Class: Protein modification

Member: Phosphatidylglycerol--prolipoprotein diacylglyceryl transferase, gene lgt (VS_0526), UniProt B7VJ77, EC 2.5.1.145
  L-cysteinyl-[prolipoprotein] + a 1,2-diacyl-sn-glycero-3-phospho-(1'-sn-glycerol) = an S-1,2-diacyl-sn-glyceryl-L-cysteinyl-[prolipoprotein] + sn-glycerol 1-phosphate + H(+) [RHEA:56712]
  Location: Cell inner membrane; Multi-pass membrane protein
  Function: Catalyzes the transfer of the diacylglyceryl group from phosphatidylglycerol to the sulfhydryl group of the N-terminal cysteine of a prolipoprotein, the first step in the formation of mature lipoproteins.
  Evidence for the pathway: by sequence model
